ErbB3 in RAF-inhibited mutant BRAF melanoma cells
Fibroblast-derived Neuregulin 1 Promotes Compensatory ErbB3 Receptor Signaling in Mutant BRAF Melanoma. Claudia Capparelli, et al. J Biol Chem. 2015 Oct 2;290(40):24267-24277. PMC4591813, F5

Schematic of targeting compensatory/adaptive activation of ErbB3 in RAF-inhibited mutant BRAF melanoma cells. Seribantumab and pertuzumab prevent the activation of the ErbB3 pathway induced by fibroblast- and CAF-derived NRG1 following vemurafenib treatment in mutant BRAF melanoma cells.

Text mining of the figure suggests these Homo sapiens genes: ERBB3, ERBB2, NRG1
